MNXR147231: 1-acylglycerophosphocholine O-acyltransferase

Reaction: a 2-lysophosphatidylcholine + an acyl-CoA = a phosphatidylcholine + CoA
Not balanced or not checked.
Compounds:
- a 2-lysophosphatidylcholine (MNXM1108004; metacycM:2-Lysophosphatidylcholines), C9H19NO7P*, charge 0, SMILES [*]C(=O)OC[C@@H](O)COP(=O)([O-])OCC[N+](C)(C)C
- an acyl-CoA (MNXM729253; metacycM:ACYL-COA), C22H31N7O17P3S*, charge -4, SMILES [*]C(=O)SCCNC(=O)CCNC(=O)[C@H](O)C(C)(C)COP(=O)([O-])OP(=O)([O-])OC[C@H]1O[C@@H](N2C=NC3=C2N=CN=C3N)[C@H](O)[C@@H]1OP(=O)([O-])[O-]
- a phosphatidylcholine (MNXM726688; metacycM:PHOSPHATIDYLCHOLINE), C10H19NO8P*2, charge 1, SMILES [*]C(=O)OC[C@H](COP(=O)(O)OCC[N+](C)(C)C)OC([*])=O
- CoA (MNXM727276; chebi:57287), C21H32N7O16P3S, charge -4, SMILES CC(C)(COP(=O)([O-])OP(=O)([O-])OC[C@H]1O[C@@H](N2C=NC3=C2N=CN=C3N)[C@H](O)[C@@H]1OP(=O)([O-])[O-])[C@@H](O)C(=O)NCCC(=O)NCCS
EC numbers: 2.3.1.23 (1-acylglycerophosphocholine O-acyltransferase)

The same reaction in each source database:
- MetaCyc 2.3.1.23-RXN: an acyl-CoA + a 2-lysophosphatidylcholine <=> a phosphatidylcholine + coenzyme A
